Organism: Homo sapiens
Category: Drug Action

## Proteins
Antithrombin-III (SERPINC1, P01008); Coagulation factor X (F10, P00742); Prothrombin (F2, P00734); Fibrinogen alpha chain (FGA, P02671); Fibrinogen beta chain (FGB, P02675); Fibrinogen gamma chain (FGG, P02679)

## Compounds and other labels in the diagram
Calcium; Inhibition

## Description
Regorafenib is an oral kinase inhibitor with a broad spectrum of activity. It is used to treat metastatic colorectal cancer, advanced gastrointestinal stromal tumors, and hepatocellular carcinoma. Initially approved by the FDA on September 27, 2012, it was later expanded in April 2017 to include the treatment of hepatocellular carcinoma. Regorafenib is indicated for patients with metastatic colorectal cancer who have previously undergone various chemotherapy regimens, anti-VEGF therapy, and, if they have wild-type KRAS, anti-EGFR therapy. It is also used for patients with locally advanced, unresectable, or metastatic gastrointestinal stromal tumors who have been previously treated with imatinib mesylate and sunitinib malate. Additionally, it's prescribed for patients with hepatocellular carcinoma who have received prior treatment with sorafenib. Regorafenib functions as an inhibitor of multiple kinases, playing a role in normal cellular processes and pathological conditions like oncogenesis, tumor angiogenesis, and the maintenance of the tumor microenvironment.

## References
PMID 29126136, PMID 6688357, PMID 2990550, PMID 14702039, PMID 6298709, PMID 6572945, PMID 8476848, PMID 1902434, PMID 3768336, PMID 15489334

Pathway: Regorafenib Action Pathway (SMP0126907, PW128522)